Reaction catalysed:
- (R)-mevalonate + ATP = (R)-5-phosphomevalonate + ADP + H(+)
Rhea reactions: (R)-mevalonate + ATP = (R)-5-phosphomevalonate + ADP + H(+) (RHEA:17065)
Cofactors recorded on its proteins: Mg(2+) (22)
Pathways recorded on its proteins:
- Isoprenoid biosynthesis; isopentenyl diphosphate biosynthesis via mevalonate pathway; isopentenyl diphosphate from (R)-mevalonate (23)

Swiss-Prot proteins (23 in 23 organisms):
- Aeropyrum pernix (strain ATCC 700893 / DSM 11879 / JCM 9820 / NBRC 100138 / K1): mvk (Q9Y946)
- Arabidopsis thaliana (Mouse-ear cress): At5g27450 (P46086)
- Archaeoglobus fulgidus (strain ATCC 49558 / DSM 4304 / JCM 9628 / NBRC 100126 / VC-16): mvk (O27995)
- Aspergillus fumigatus (strain ATCC MYA-4609 / CBS 101355 / FGSC A1100 / Af293) (Neosartorya fumigata): erg12 (Q4WP25)
- Bos taurus (Bovine): MVK (Q5E9T8)
- Candida albicans (strain SC5314 / ATCC MYA-2876) (Yeast): ERG12 (A0A1D8PEL1)
- Dictyostelium discoideum (Social amoeba): mvk (Q86AG7)
- Gibberella zeae (strain ATCC MYA-4620 / CBS 123657 / FGSC 9075 / NRRL 31084 / PH-1) (Wheat head blight fungus) (Fusarium graminearum): ERG12 (I1RPE5)
- Homo sapiens (Human): MVK (Q03426)
- Methanocaldococcus jannaschii (strain ATCC 43067 / DSM 2661 / JAL-1 / JCM 10045 / NBRC 100440) (Methanococcus jannaschii): mvk (Q58487)
- Methanothermobacter thermautotrophicus (strain ATCC 29096 / DSM 1053 / JCM 10044 / NBRC 100330 / Delta H) (Methanobacterium thermoautotrophicum): mvk (Q50559)
- Mus musculus (Mouse): Mvk (Q9R008)
- Pyrococcus abyssi (strain GE5 / Orsay): mvk (Q9V187)
- Pyrococcus furiosus (strain ATCC 43587 / DSM 3638 / JCM 8422 / Vc1): mvk (Q8U0F3)
- Pyrococcus horikoshii (strain ATCC 700860 / DSM 12428 / JCM 9974 / NBRC 100139 / OT-3): mvk (O59291)
- Rattus norvegicus (Rat): Mvk (P17256)
- Saccharolobus solfataricus (strain ATCC 35092 / DSM 1617 / JCM 11322 / P2) (Sulfolobus solfataricus): mvk (Q980D2)
- Saccharomyces cerevisiae (strain ATCC 204508 / S288c) (Baker's yeast): ERG12 (P07277)
- Schizosaccharomyces pombe (strain 972 / ATCC 24843) (Fission yeast): erg12 (Q09780)
- Thermococcus gammatolerans (strain DSM 15229 / JCM 11827 / EJ3): mvk (C5A7L8)
- Thermococcus kodakarensis (strain ATCC BAA-918 / JCM 12380 / KOD1) (Pyrococcus kodakaraensis (strain KOD1)): mvk (Q5JJC6)
- Thermococcus onnurineus (strain NA1): mvk (B6YST1)
- Thermococcus sibiricus (strain DSM 12597 / MM 739): mvk (C6A3T5)

This is EC 2.7.1.36, mevalonate kinase.
Class: Transferases (EC 2.-.-.-) > Transferring phosphorus-containing groups (EC 2.7.-.-) > Phosphotransferases with an alcohol group as acceptor (EC 2.7.1.-)
Comments:
- CTP, GTP and UTP can also act as donors.
